Regulon: MetR regulon
Organism: Xanthomonas campestris pv. campestris str. ATCC 33913
Source: RegPrecise 3
Regulator type: Transcription factor
Regulation mode: repressor
Size: 5 genes in 2 operons
Method: comparative genomics reconstruction; positions are relative to the first gene's start codon
Biological process: Methionine biosynthesis
Effector: Homocysteine
Regulator family: LysR
Regulator locus tag: XCC0315
Regulog: MetR - Xanthomonadales

Regulated operons:
Operon metR-metF
  Site: ATGAATTCGGATCAT at -19 (score 5.4)
  metR (XCC0315): Homocysteine-responsive transcriptional regulator of methionine metabolism, LysR family
  metF (XCC0314): 5,10-methylenetetrahydrofolate reductase (EC 1.5.1.20)
Operon PF03358-PF08908-metE
  Site: ATGATCCGAATTCAT at -105 (score 5.4)
  PF03358 (XCC0316): NADPH-dependent FMN reductase
  PF08908 (XCC0317): Protein of unknown function DUF1852
  metE (XCC0318): 5-methyltetrahydropteroyltriglutamate--homocy5-methyltetrahydropteroyltriglutamate--homocysteine methyltransferase (EC 2.1.1.14)ent isozyme) (cobalamin-independent methionine synthase)
